Possible Homo sapiens genes, matched automatically to the figure's text: CP, MMP1, CHRNA3, STAT1, PPARD
Possible Mus musculus genes, matched automatically to the figure's text: Cp, Chrna3, Stat1, Ppard

Caption: Connectivity of differentially expressed genes in the important signaling pathway following exposure of PCB 138 in human PBMC depicting the connectivity between genes expressed (≥1.0, t-test, p<0.001) and the important signaling pathways in human PBMC in vitro following exposure of PCB 138. Geometric figures in red denote up-regulated genes and those are green indicate down-regulation. The network shows genes mainly involved in cell cycle and cell signaling. Solid interconnecting lines shows the genes that are directly connected and the dotted lines signify indirect connection between the genes and cellular functions. Canonical functions that are highly represented are shown within the box (AMPK Signaling, Molecular mechanism of Cancer, Caveloar-mediated Endocytosis, Macropinocytosis, and Colorectal cancer metastasis signaling). Genes in uncolored notes were not identified as differentially expressed in our experiment and were integrated into computational generated networks based on evidence stored in the IPA (Ingenuity Software) knowledge memory indicating relevance of this network.
Paper: Global gene expression and Ingenuity biological functions analysis on PCB 153 and 138 induced human PBMC in vitro reveals differential mode(s) of action in developing toxicities. Somiranjan Ghosh, et al. Environ Int. ;37(5):838-857. PMC3097535, F5
Pathway figure: Global gene expression and Ingenuity biological functions analysis on PCB 153 and 138 induced human PBMC in vitro reveals differential mode(s) of action in developing toxicities.
